Candidate Homo sapiens genes, from OCR of the figure and alias matching: IL7R, BLNK, IRF4, CCND3, ID3, RAG1, RAG2

Caption: Downstream of each receptor, distinct signalling pathways have specific functions in proliferation and recombination. Interleukin-7 receptor (IL-7R)-mediated signal transducer and activator of transcription 5 (STAT5) activation induces transcription of cyclin D3, which promotes proliferation. In addition, STAT5 directly represses Igκ gene accessibility and recombination. The IL-7R also activates phosphoinositide 3-kinase (PI3K), which represses forkhead box protein O1 (FOXO1), an obligate inducer of recombination-activating gene 1 (RAG1) and RAG2 gene transcription. By contrast, the pre-B cell receptor (pre-BCR) is coupled to the RAS–extracellular signal-regulated kinase (ERK) signalling pathway, which represses cyclin D3 and inhibitor of DNA binding 3 (ID3) while inducing E2A. This has the effect of inhibiting proliferation and increasing levels of free nuclear E2A. E2A with interferon regulatory factor 4 (IRF4), downstream of B cell linker protein (BLNK), coordinately enhance Igκ gene accessibility. Preferential coupling of the PI3K pathway to the IL-7R, and not the pre-BCR, ensures that each receptor has opposing and antagonistic functions. The IL-7R induces proliferation and represses Igκ gene recombination while the pre-BCR represses proliferation and induces recombination.
Paper: Orchestrating B cell lymphopoiesis through interplay of IL-7 receptor and pre-B cell receptor signalling. Marcus R. Clark, et al. Nat Rev Immunol. ;14(2):69-80. PMC4276135, Figure 2
Pathway figure: Orchestrating B cell lymphopoiesis through interplay of IL-7 receptor and pre-B cell receptor signalling
